Reaction: benzoyl-CoA + 2 a reduced ferredoxin [iron-sulfur] cluster + 2 ATP + 2 H2O = cyclohexa-1,5-diene-1-carbonyl-CoA + 2 an oxidized ferredoxin [iron-sulfur] cluster + 2 ADP + 2 phosphate
Mass and charge balanced.

The same reaction in each source database:
- MetaCyc: cyclohex-1,5-diene-1-carbonyl-CoA + 2 an oxidized ferredoxin [iron-sulfur] cluster + 2 ADP + 2 phosphate <= benzoyl-CoA + 2 a reduced ferredoxin [iron-sulfur] cluster + 2 ATP + 2 H2O

Names: benzoyl-CoA reductase
EC numbers: 1.3.7.8 (benzoyl-CoA reductase)
Source identifiers: MetaCyc 1.3.99.15-RXN
MetaNetX MNXR114973
